MNXR100950: Demand for Potassium

Reaction: K(+) (MNXM95) [side 1] = K(+) (MNXM95) [side 2]
Mass and charge balanced. Transport between compartments.
Compounds:
- K(+) (MNXM95; chebi:29103), K, charge 1, SMILES [K+]
EC numbers: 1.A.1.-.-

The same reaction in each source database:
- BiGG DM_k_c (Demand for Potassium): Potassium [model boundary] = Potassium [cytosol]
- BiGG DM_k_g (Demand for Potassium, Golgi Apparatus): Potassium [model boundary] = Potassium [Golgi]
- BiGG EX_k_e (K+ exchange): Potassium [model boundary] = Potassium [extracellular]
- BiGG Kt1 (Potassium transport via uniport (facilitated diffusion)): Potassium [cytosol] = Potassium [extracellular]
- BiGG Ktex (Potassium transport via diffusion (extracellular to periplasm)): Potassium [periplasm] = Potassium [extracellular]
- BiGG Ktu (Potassium transport (thylakoid)): Potassium [u] = Potassium [cytosol]
- MetaCyc TRANS-RXN-185: K+ [outside] => K+ [inside]
- MetaCyc TRANS-RXN-186: K+ [outside] => K+ [inside]
- MetaCyc TRANS-RXN-187: K+ [outside] => K+ [inside]
- MetaCyc TRANS-RXN-190: K+ [inside] => K+ [outside]
- Rhea 29463: K(+)(in) = K(+)(out)
- SABIO-RK 7044: K+ [inside] <=> K+ [outside]
- ModelSEED rxn05206 (TRANS-RXN-187.ce; Potassium uptake; TRANS-RXN-186.cp; potassium transport via diffusion; potassium transport via voltage-gated ion channel): K+ [outside] = K+ [inside]
- ModelSEED rxn08771 (potassium transport via diffusion (extracellular to periplasm); Ktex; Potassium uptake; TRANS-RXN-186.cp; TRANS-RXN-187.ce; potassium transport via diffusion; potassium transport via voltage-gated ion channel): K+ [inside] = K+ [outside]
- ModelSEED rxn27350 (TRANS-RXN-186.cp; Potassium uptake; TRANS-RXN-187.ce; potassium transport via diffusion; potassium transport via voltage-gated ion channel): K+ [outside] = K+ [inside]
- VMH Kt1r: potassium [extracellular] => potassium [cytosol]
- VMH Kt1rpp: potassium [periplasm] => potassium [cytosol]
- VMH Ktex: potassium [extracellular] => potassium [periplasm]
- VMH r1492: potassium [cytosol] => potassium [extracellular]
